Phosphatase: DUSP14 (dual specificity phosphatase 14)
Species: Homo sapiens
Database: DEPOD

Protein substrates and sites (3):
- MAPK14 (mitogen-activated protein kinase 14): (in vitro); PMID 11123293
- MAPK3 (mitogen-activated protein kinase 3): (in vitro and in vivo); PMID 11123293
- MAPK9 (mitogen-activated protein kinase 9): (in vitro and in vivo); PMID 11123293
